KDR-VEGF121 complex
Homo sapiens, CORUM

VEGF-A121 is a splice variant of VEGFA.

Synonyms: VEGF121-VEGFR2 complex
Functions: angiogenesis; cell surface receptor protein tyrosine kinase signaling pathway; vascular endothelial growth factor signaling pathway; vascular endothelial growth factor receptor signaling pathway
Drugs: The tyrosine kinase inhibitor axitinib is a selective inhibitor of VEGFR-1 (FLT1), -2 (KDR) and -3 (FLT4). Binding of axitinib to the kinase domain of VEGF receptors stabilizes an inactive conformation of the kinase, thus inhibiting signal transduction by VEGF (PMID: 19876699). Cabozantinib malate effectively blocks binding of VEGFA121 and VEGFA165 to VEGFR2 (KDR) thereby inhibiting angiogenesis (PMID: 28296822). The VEGFR2 tyrosine kinase inhibitor lenvatinib (E7080) is a potent inhibitor of angiogenesis via inhibition of VEGF/KDR and SCF/KIT signaling (PMID: 17943726; 25197551). Nintedanib (BIBF 1120) is a VEGFR2 (KDR)-kinase inhibitor. By binding to the ATP-binding site of VEGFR2 (KDR) VEGFR activation is blocked. Treatment of VEGF-stimulated endothelial cells with BIBF 1120 resulted in inhibition of cell proliferation and apoptosis and affects tumor vessel density and pericytes (PMID: 18559524; 25474320). Ramucirumab (IMC-1121B) is a fully humanized IgG1 monoclonal antibody, targeting the extracellular domain of VEGF receptor 2 (VEGFR2). (PMID: 23803182). By binding to VEGFR2 ramucirumab blocks the interaction with the VEGFR2 ligands, including VEGF-A, VEGF-C, and VEGF-D (PMID: 38239196), resulting in potent inhibition of VEGF signaling pathway (PMID: 16682007). Regorafenib (BAY 73-4506) inhibits VEGFR2 and VEGFR3 autophosphorylation in serum-deprived HuVECs and HuLECs following stimulation with VEGF-A or VEGF-C (PMID: 27734608; 24347491). Ranibizumab binds to all isoforms of VEGFA and inhibits the binding of VEGFR2 (KDR) to the ligand (PMID: 27234973). The monoclonal antibody bevacizumab binds to all isoforms of VEGFA and prevents the interaction with VEGFR-1 and VEGFR-2 to inhibit the activation of VEGFR signaling pathways that promote angiogenesis (PMID: 38239196; 27234973; 24445500). Brolucizumab binds to all isoforms of VEGF-A and blocks binding to VEGFR2. (PMID: 38239196; 31537892; 33197916). Faricimab is a bispecific heterodimeric antibody which binds simultanously to VEGF and to angiopoietin-2 (Ang-2) and prevents the interaction of VEGF with VEGFR2 as well as the interaction of Ang-2 with TIE2. Faricimab is designed for the treatment of ocular diseases (PMID: 38239196). Aflibercept forms a homogenous 1:1 complex with multiple VEGFR1 and VEGFR2 ligands, including VEGF-A, -B, -C, -D and PlGF thereby blocking not only the amino acids necessary for VEGFR1/R2 binding but also occludes the heparin-binding site on VEGF165 (PMID: 38239196; 27234973).
Cell line: in vitro
Purification: x-ray crystallography
Reference: PMID 22207738

Subunits (2):
- KDR (kinase insert domain receptor): Vascular endothelial growth factor receptor 2
- VEGFA (vascular endothelial growth factor A): Vascular endothelial growth factor A, long form
